Reaction: H2O + NADP+ + (3S,5S)-3,5-Diaminohexanoate <-> H+ + NADPH + NH3 + (S)-5-Amino-3-oxohexanoate (SABIO-RK)

Fusobacterium nucleatum (subsp. nucleatum): L-erythro-3,5-diaminohexanoate dehydrogenase (EC 1.4.1.11), kdd (Q8RHX3). Source: Identification of the last unknown genes in the fermentation pathway of lysine (PMID 17166837).
  - H2O + NADP+ + (3S,5S)-3,5-Diaminohexanoate => NADPH + (S)-5-Amino-3-oxohexanoate + NH3 + H+; recombinant; 25 °C; Vmax 7.5e-05 ± 1.667e-06 mol s^-1 g^-1, concentration(NADP+) 0.001 M, Vmax/Km((3S,5S)-3,5-Diaminohexanoate) 0.3833 ± 0.03333 l g^-1 s^-1, Km((3S,5S)-3,5-Diaminohexanoate) 0.0001978 ± 1.31e-05 M
  - H2O + (3S,5S)-3,5-Diaminohexanoate + NADP+ => H+ + NH3 + (S)-5-Amino-3-oxohexanoate + NADPH; recombinant; 25 °C; Vmax/Km(NADPH) 1.217 ± 0.2 l g^-1 s^-1, concentration((3S,5S)-3,5-Diaminohexanoate) 0.00075 M, Km(NADPH) 5.93e-05 ± 7.5e-06 M, Vmax 7.167e-05 ± 1.667e-06 mol s^-1 g^-1